Text mining of the figure suggests these Homo sapiens genes: RHO, RAC1, CDH1, MMP1

Caption: Proposed RasV12 singling network leading to cell dissemination. Our data support a signalling network in which Toll, JNK and actin cytoskeleton signalling genes, Rac1, Rok, Sqh, Apr2 and Apr3, transmit the transformative RasV12 signalling that primes the hindgut enterocytes towards delamination and dissemination. RasV12 expression stimulates activation primarily of Rac1, which may in turn promote actin cytoskeleton rearrangements required for cell dissemination via Rho activation and Sqh phosphorylation. Moreover, Rac1 forms a positive feedback loop with the Toll immune pathway. Rac1 activated Toll drives the expression of snail and spz5, which in turn repress E-cadherin and sustain Toll signalling activation. Finally, Rac1 and Toll signalling converge on JNK activation and upregulation of Mmp1 expression, leading to basement membrane degradation, allowing cells to invade neighbouring tissues
Paper: A feed-forward loop between Toll/NF-κB and Rac1 promotes epithelial to mesenchymal transition of Ras-oncogenic hindgut enterocytes in Drosophila. Myrofora Panagi, et al. Biol Open. 2025 Jun 15;14(6). PMC12208402, F12
Pathway figure: Proposed RasV12 singling network leading to cell dissemination
